Receptor: IL1RAP
Organism: Homo sapiens
Protein name: Interleukin-1 receptor accessory protein

Ligands in cell-cell communication lists:
IL1B (Interleukin-1 beta): listed by Baccin 2019 (via LIANA), CellCall (via LIANA), CellTalkDB, ConnectomeDB2025, EMBRACE (via LIANA), Guide to Pharmacology (via LIANA), LRdb, NicheNet v1, NicheNet v2, OmniPath ligrecextra, Qiao 2014, Ramilowski 2015, Raredon 2019, connectomeDB2020, iTALK; secreted ligand; literature supported; stimulation; cytokine; Interleukins; PMID 9820540, 11418113, 7775431, 22426547, 20802483, 16306937
IL1A (Interleukin-1 alpha): listed by Baccin 2019 (via LIANA), CellCall (via LIANA), CellTalkDB, ConnectomeDB2025, EMBRACE (via LIANA), Guide to Pharmacology (via LIANA), LRdb, NicheNet v1, NicheNet v2, OmniPath ligrecextra, Qiao 2014, Ramilowski 2015, connectomeDB2020, iTALK; secreted ligand; inferred from the human pair; literature supported; stimulation; cytokine; PMID 9820540, 7775431, 17507369, 9862719
IL33 (Interleukin-33): listed by ConnectomeDB2025, Guide to Pharmacology (via LIANA), NicheNet v1, NicheNet v2, OmniPath ligrecextra; predicted; stimulation; PMID 19996325, 19836339, 18450470
IL36A (Interleukin-36 alpha): listed by ConnectomeDB2025, Guide to Pharmacology (via LIANA), NicheNet v1, NicheNet v2, OmniPath ligrecextra; predicted; stimulation; PMID 14734551
IL36B (Interleukin-36 beta): listed by ConnectomeDB2025, Guide to Pharmacology (via LIANA), NicheNet v1, NicheNet v2, OmniPath ligrecextra; predicted; stimulation; PMID 14734551
IL36G (Interleukin-36 gamma): listed by ConnectomeDB2025, Guide to Pharmacology (via LIANA), NicheNet v1, NicheNet v2, OmniPath ligrecextra; predicted; stimulation; PMID 14734551
IL36RN (Interleukin-36 receptor antagonist protein): listed by Guide to Pharmacology (via LIANA), NicheNet v2, OmniPath ligrecextra; inhibition
PTPRD (Receptor-type tyrosine-protein phosphatase delta): listed by CellPhoneDB v5, Cellinker (via LIANA), ConnectomeDB2025; ligand-receptor; inferred from the human pair; PMID 29100073, 34966732, 22357843, 25908590
IL1RN (Interleukin-1 receptor antagonist protein): listed by Guide to Pharmacology (via LIANA), OmniPath ligrecextra; inhibition
PTPRF (Receptor-type tyrosine-protein phosphatase F): listed by Cellinker (via LIANA)
PTPRS (Receptor-type tyrosine-protein phosphatase S): listed by Cellinker (via LIANA)